MNXR206257: reaction in the MetaNetX namespace

Reaction: 1-Dihomo-Linolenoylglycerophosphocholine (20:3, Delta 8, 11, 14), Lysopc A C20:3 [side 1] = 1-Dihomo-Linolenoylglycerophosphocholine (20:3, Delta 8, 11, 14), Lysopc A C20:3 [side 2]
Mass and charge balanced. Transport between compartments.
Compounds:
- 1-Dihomo-Linolenoylglycerophosphocholine (20:3, Delta 8, 11, 14), Lysopc A C20:3 (MNXM1560708; vmhM:pcholn203_hs), C28H53NO7P, charge 1, SMILES CCCCCC=CCC=CCC=CCCCCCCC(=O)OCC(O)COP(=O)(O)OCC[N+](C)(C)C

The same reaction in each source database:
- VMH PCHOLN203_HSt1e: 1-Dihomo-Linolenoylglycerophosphocholine (20:3, Delta 8, 11, 14), Lysopc A C20:3 [extracellular] => 1-Dihomo-Linolenoylglycerophosphocholine (20:3, Delta 8, 11, 14), Lysopc A C20:3 [cytosol]
